SMAD6 (SMAD family member 6)
Signalling relations curated in SPIKE. Organism: Homo sapiens.

- Member of: I-SMAD (family)
- Upstream: CREB1 activates (+) SMAD6 by transcription regulation. CREB1 TF target genes [Sherman 2010, PMID 20864035]
- Interacts with: RUNX2 (Y2H) [PMID 17145710]; TGFBR1 [PMID 9335505]; SMURF2 (Y2H) [PMID 15231748]